Propamocarb hydrochloride: biotransformation pathway (enviPath, EAWAG-SOIL)

Propamocarb HCl degradation investigated in the two studies showed that the test substance was quickly metabolised by microorganisms commonly encountered in the soil environment. The principal product of metabolism was 14CO2. Unidentified intermediate metabolic products were also detected in small amounts but did not accumulate, as they underwent further degradation at least as rapidly as the parent compound. The lack of degradation in soil after deactivation of an otherwise “metabolically” active soil by heat sterilization illustrates that soil microorganisms primarily mediate the degradation of Propamocarb HCl in soil.